Curated chemical-gene interactions, Comparative Toxicogenomics Database
Organism: Homo sapiens

Interactions in context:
- [Curcumin binds to the compound] which results in decreased activity of HCK protein (PMID 33617879)

Compound: 3,4,5-trimethoxybenzaldehyde (MeSH C000710690)
